A tailoring enzyme of natural product biosynthesis.

Organism: Diaporthe amygdali (Fusicoccum amygdali)
Converts Fusicoccin P to Fusicoccin J.

Reaction 1: prenylation. O-prenylation on glucose moiety of diterpene glycosides intermediates of fusicoccin A biosynthetic pathway.
  COC[C@H]1CC[C@@H]2C1=C[C@]1(C)C(=C(C(C)C)C[C@@H]1O)[C@@H](OC1O[C@H](CO)[C@@H](O)C(O)C1O)[C@H](O)[C@@H]2C => C=CC(C)(C)OC[C@H]1OC(O[C@@H]2C3=C(C(C)C)C[C@H](O)[C@]3(C)C=C3[C@@H](COC)CC[C@H]3[C@@H](C)[C@H]2O)C(O)C(O)[C@@H]1O (Reverse O-prenylation on glucose moiety of fusicoccin P to give fusicoccin J, main reaction of the biosynthetic pathway.) [intermediate]
  CC(C)C1=C2[C@@H](O[C@H]3O[C@H](CO)[C@@H](O)[C@H](O)[C@H]3O)[C@H](O)[C@H](C)[C@@H]3CC[C@H](CO)/C3=C/[C@@]2(C)CC1 => C=CC(C)(C)OC[C@H]1O[C@H](O[C@@H]2C3=C(C(C)C)CC[C@]3(C)C=C3[C@@H](CO)CC[C@H]3[C@@H](C)[C@H]2O)[C@H](O)[C@@H](O)[C@@H]1O (Reverse O-prenylation on glucose moiety of fusicoccin H to yield 6′-O-(1,1-dimethyl)allyl fusicoccin H. This reaction is observed in vitro and it is 50 times slower than the main reaction.) [intermediate]
  reaction SMARTS: [#6:1]-[#6:2](-[#6:4]1-[#6:34]-[#6:33]-[#6@@:31]2(/[#6:32])-[#6:5]=1-[#6@:6](-[#6@@:19](-[#6@@:21](-[#6@:23]1/[#6:29](=[#6:30]-2)-[#6@@:26](/[#6:27]-[#8:28])-[#6:25]-[#6:24]-1)/[#6:22])/[#8:20])\[#8:7]/[#6@@:8]1-[#6@:17](/[#8:18])-[#6@@:15](\[#8:16])-[#6@:13](/[#8:14])-[#6@@:10](\[#6:11]-[#8:12])-[#8:9]-1)-[#6:3]>>[#6:3]-[#6:2](-[#6:4]1-[#6:34]-[#6:33]-[#6@@:31]2(/[#6:32])-[#6:5]=1-[#6@:6](-[#6@@:19](-[#6@@:21](-[#6@:23]1/[#6:29](=[#6:30]-2)-[#6@@:26](/[#6:27]-[#8:28])-[#6:25]-[#6:24]-1)/[#6:22])/[#8:20])\[#8:7]/[#6@@:8]1-[#6@:17](/[#8:18])-[#6@@:15](\[#8:16])-[#6@:13](/[#8:14])-[#6@@:10](\[#6:11]-[#8:12]-[#6](-[#6]=[#6])(-[#6])-[#6])-[#8:9]-1)-[#6:1]
  evidence: In vitro assay; doi:10.1002/cbic.201100725

References: doi:10.1002/cbic.201100725

The enzyme is PaPT, O-prenyltransferase (MITE MITE0000385; uniprot H7CE84, genpept BAL68129.1).